Regulon: AT2G44730 regulon
Species: Arabidopsis thaliana
Database: AGRIS AtRegNet
Regulator gene: Alcohol dehydrogenase transcription factor Myb/SANT-like family protein

Targets (26):
- LAC17 (AT5G60020), laccase 17: direct, Taylor-Teeples et al. 2014, PMID 25533953
- AT5G60720, electron transporter, putative (Protein of unknown function, DUF547): direct, Taylor-Teeples et al. 2014, PMID 25533953
- NAC101 (AT5G62380), NAC-domain protein 101: direct, Taylor-Teeples et al. 2014, PMID 25533953
- ATE2F2 (AT1G47870), winged-helix DNA-binding transcription factor family protein: direct, Taylor-Teeples et al. 2014, PMID 25533953
- CCR1 (AT1G15950), cinnamoyl coa reductase 1: direct, Taylor-Teeples et al. 2014, PMID 25533953
- GUT2 (AT1G27440), Exostosin family protein: direct, Taylor-Teeples et al. 2014, PMID 25533953
- PHV (AT1G30490), Homeobox-leucine zipper family protein / lipid-binding START domain-containing protein: direct, Taylor-Teeples et al. 2014, PMID 25533953
- BGLU46 (AT1G61820), beta glucosidase 46: direct, Taylor-Teeples et al. 2014, PMID 25533953
- VND7 (AT1G71930), vascular related NAC-domain protein 7: direct, Taylor-Teeples et al. 2014, PMID 25533953
- FRA8 (AT2G28110), Exostosin family protein: direct, Taylor-Teeples et al. 2014, PMID 25533953
- C4H (AT2G30490), cinnamate-4-hydroxylase: direct, Taylor-Teeples et al. 2014, PMID 25533953
- PHB (AT2G34710), Homeobox-leucine zipper family protein / lipid-binding START domain-containing protein: direct, Taylor-Teeples et al. 2014, PMID 25533953
- IRX9 (AT2G37090), Nucleotide-diphospho-sugar transferases superfamily protein: direct, Taylor-Teeples et al. 2014, PMID 25533953
- CYP98A3 (AT2G40890), cytochrome P450, family 98, subfamily A, polypeptide 3: direct, PMID 25533953
- MYB83 (AT3G08500), myb domain protein 83: direct, Taylor-Teeples et al. 2014, PMID 25533953
- ATCAD4 (AT3G19450), GroES-like zinc-binding alcohol dehydrogenase family protein: direct, Taylor-Teeples et al. 2014, PMID 25533953
- AT4G26220, S-adenosyl-L-methionine-dependent methyltransferases superfamily protein: direct, Taylor-Teeples et al. 2014, PMID 25533953
- AT4G27435, fiber (DUF1218): direct, Taylor-Teeples et al. 2014, PMID 25533953
- PGSIP3 (AT4G33330), plant glycogenin-like starch initiation protein 3: direct, Taylor-Teeples et al. 2014, PMID 25533953
- CCoAOMT1 (AT4G34050), S-adenosyl-L-methionine-dependent methyltransferases superfamily protein: direct, Taylor-Teeples et al. 2014, PMID 25533953
- MYB46 (AT5G12870), myb domain protein 46: direct, Taylor-Teeples et al. 2014, PMID 25533953
- NAC083 (AT5G13180), NAC domain containing protein 83: direct, Taylor-Teeples et al. 2014, PMID 25533953
- IRX6 (AT5G15630), COBRA-like extracellular glycosyl-phosphatidyl inositol-anchored protein family: direct, Taylor-Teeples et al. 2014, PMID 25533953
- MYB43 (AT5G16600), myb domain protein 43: direct, Taylor-Teeples et al. 2014, PMID 25533953
- IRX3 (AT5G17420), Cellulose synthase family protein: direct, Taylor-Teeples et al. 2014, PMID 25533953
- CESA4 (AT5G44030), cellulose synthase A4: direct, Taylor-Teeples et al. 2014, PMID 25533953
